Apoprotein (cpd14957) in ModelSEED biochemistry

formula H3NR, charge 1, mass 18.0; SMILES *[NH3+]

KEGG C16240

Consumed in:
- Octanoyl-ACP + Apoprotein <=> H+ + ACP + Protein N6-(octanoyl)lysine (rxn07580, EC 2.3.1.181)
- Lipoyl-ACP + Apoprotein <=> H+ + ACP + Protein N6-(lipoyl)lysine (rxn07583, EC 2.3.1.181)
- Lipoyl-AMP + Apoprotein <=> AMP + 2 H+ + Protein N6-(lipoyl)lysine (rxn07585, EC 2.7.7.63)